Left side:
- glycerate: CHEBI:33871; formula C3H5O4, charge -1; SMILES O=C([O-])C(O)CO
- NAD(+) [NAD(1−)]: CHEBI:57540; formula C21H26N7O14P2, charge -1; SMILES NC(=O)c1ccc[n+]([C@@H]2O[C@H](COP(=O)([O-])OP(=O)([O-])OC[C@H]3O[C@@H](n4cnc5c(N)ncnc54)[C@H](O)[C@@H]3O)[C@@H](O)[C@H]2O)c1
Right side:
- 3-hydroxypyruvate: CHEBI:17180; formula C3H3O4, charge -1; SMILES O=C([O-])C(=O)CO
- NADH [NADH(2−)]: CHEBI:57945; formula C21H27N7O14P2, charge -2; SMILES NC(=O)C1=CN([C@@H]2O[C@H](COP(=O)([O-])OP(=O)([O-])OC[C@H]3O[C@@H](n4cnc5c(N)ncnc54)[C@H](O)[C@@H]3O)[C@@H](O)[C@H]2O)C=CC1
- H(+) [hydron]: CHEBI:15378; formula H, charge 1; SMILES [H+]
Reaction SMILES (left to right): O=C([O-])C(O)CO.NC(=O)C1=CC=C[N+]([C@@H]2O[C@H](COP(=O)([O-])OP(=O)([O-])OC[C@H]3O[C@@H](N4C=NC5=C4N=CN=C5N)[C@H](O)[C@@H]3O)[C@@H](O)[C@H]2O)=C1>>O=C([O-])C(=O)CO.NC(=O)C1=CN([C@@H]2O[C@H](COP(=O)([O-])OP(=O)([O-])OC[C@H]3O[C@@H](N4C=NC5=C4N=CN=C5N)[C@H](O)[C@@H]3O)[C@@H](O)[C@H]2O)C=CC1.[H+]
Status: approved, chemically balanced.

Literature: PMID:38593075

These participants make up RHEA:81639: glycerate + NAD(+) = 3-hydroxypyruvate + NADH + H(+)
General form of 1 reaction(s):
- (R)-glycerate + NAD(+) = 3-hydroxypyruvate + NADH + H(+) (RHEA:17905)
